One subsystem of Sco-GEM, a genome-scale metabolic model of Streptomyces coelicolor A3(2): 5 reactions and 14 genes.
The model file names no subsystems; reactions are grouped by the subsystem or pathway that their identifiers have in BiGG, VMH, KEGG or MetaCyc, so a group may be only a fragment of its pathway.

- ATP + Coenzyme A + Hexadecanoate (n-C16:0) → AMP + Palmitoyl-CoA (n-C16:0CoA) + Diphosphate in the cytoplasm. fatty-acid-CoA ligase (hexadecanoate) (EC 6.2.1.3), encoded by SC2G5.17 or SC2G5.16 or SC6G10.04 or SCC24.15 or SCC77.28c or SCC46.05c or SCE36.03 or 2SC10A7.10 or StBAC16H6.18c or SC4B5.02c or SC6F7.21 or SC7A12.11 or SCO4503 or SCO6790.
- ATP + Coenzyme A + Hexadecenoate (n-C16:1) → AMP + Hexadecenoyl-CoA (n-C16:1CoA) + Diphosphate in the cytoplasm. fatty-acid-CoA ligase (hexadecenoate) (EC 6.2.1.3), encoded by SC2G5.17 or SC2G5.16 or SC6G10.04 or SCC24.15 or SCC77.28c or SCC46.05c or SCE36.03 or 2SC10A7.10 or StBAC16H6.18c or SC4B5.02c or SC6F7.21 or SC7A12.11 or SCO4503 or SCO6790.
- ATP + Coenzyme A + octadecanoate (n-C18:0) → AMP + Diphosphate + Stearoyl-CoA (n-C18:0CoA) in the cytoplasm. fatty-acid-CoA ligase (octadecanoate) (EC 6.2.1.3), encoded by SC2G5.17 or SC2G5.16 or SC6G10.04 or SCC24.15 or SCC77.28c or SCC46.05c or SCE36.03 or 2SC10A7.10 or StBAC16H6.18c or SC4B5.02c or SC6F7.21 or SC7A12.11 or SCO4503 or SCO6790.
- ATP + Coenzyme A + octadecenoate (n-C18:1) → AMP + Octadecenoyl-CoA (n-C18:1CoA) + Diphosphate in the cytoplasm. fatty-acid-CoA ligase (octadecenoate) (EC 6.2.1.3), encoded by SC2G5.17 or SC2G5.16 or SC6G10.04 or SCC24.15 or SCC77.28c or SCC46.05c or SCE36.03 or 2SC10A7.10 or StBAC16H6.18c or SC4B5.02c or SC6F7.21 or SC7A12.11 or SCO4503 or SCO6790.
- ATP + Coenzyme A + octanoate (n-C8:0) → AMP + Octanoyl-CoA (n-C8:0CoA) + Diphosphate in the cytoplasm. fatty-acid-CoA ligase (octanoate) (EC 6.2.1.3), encoded by SC2G5.17 or SC2G5.16 or SC6G10.04 or SCC24.15 or SCC77.28c or SCC46.05c or SCE36.03 or 2SC10A7.10 or StBAC16H6.18c or SC4B5.02c or SC6F7.21 or SC7A12.11 or SCO4503 or SCO6790.

Genes: SC2G5.17, SC2G5.16, SC6G10.04, SCC24.15, SCC77.28c, SCC46.05c, SCE36.03, 2SC10A7.10, StBAC16H6.18c, SC4B5.02c, SC6F7.21, SC7A12.11, SCO4503, SCO6790

Subsystem: Fatty acid activation